hexadecanoate + ATP + CoA = hexadecanoyl-CoA + AMP + diphosphate
Rhea reaction RHEA:30751

Left side:
- hexadecanoate: CHEBI:7896; formula C16H31O2, charge -1; SMILES CCCCCCCCCCCCCCCC(=O)[O-]
- ATP [ATP(4−)]: CHEBI:30616; formula C10H12N5O13P3, charge -4; SMILES Nc1ncnc2c1ncn2[C@@H]1O[C@H](COP(=O)([O-])OP(=O)([O-])OP(=O)([O-])[O-])[C@@H](O)[C@H]1O
- CoA [coenzyme A(4−)]: CHEBI:57287; formula C21H32N7O16P3S, charge -4; SMILES CC(C)(COP(=O)([O-])OP(=O)([O-])OC[C@H]1O[C@@H](n2cnc3c(N)ncnc32)[C@H](O)[C@@H]1OP(=O)([O-])[O-])[C@@H](O)C(=O)NCCC(=O)NCCS
Right side:
- hexadecanoyl-CoA [palmitoyl-CoA(4−)]: CHEBI:57379; formula C37H62N7O17P3S, charge -4; SMILES CCCCCCCCCCCCCCCC(=O)SCCNC(=O)CCNC(=O)[C@H](O)C(C)(C)COP(=O)([O-])OP(=O)([O-])OC[C@H]1O[C@@H](n2cnc3c(N)ncnc32)[C@H](O)[C@@H]1OP(=O)([O-])[O-]
- AMP [adenosine 5'-monophosphate(2−)]: CHEBI:456215; formula C10H12N5O7P, charge -2; SMILES Nc1ncnc2c1ncn2[C@@H]1O[C@H](COP(=O)([O-])[O-])[C@@H](O)[C@H]1O
- diphosphate [diphosphate(3−)]: CHEBI:33019; formula HO7P2, charge -3; SMILES O=P([O-])([O-])OP(=O)([O-])O
Reaction SMILES (left to right): CCCCCCCCCCCCCCCC(=O)[O-].NC1=NC=NC2=C1N=CN2[C@@H]1O[C@H](COP(=O)([O-])OP(=O)([O-])OP(=O)([O-])[O-])[C@@H](O)[C@H]1O.CC(C)(COP(=O)([O-])OP(=O)([O-])OC[C@H]1O[C@@H](N2C=NC3=C2N=CN=C3N)[C@H](O)[C@@H]1OP(=O)([O-])[O-])[C@@H](O)C(=O)NCCC(=O)NCCS>>CCCCCCCCCCCCCCCC(=O)SCCNC(=O)CCNC(=O)[C@H](O)C(C)(C)COP(=O)([O-])OP(=O)([O-])OC[C@H]1O[C@@H](N2C=NC3=C2N=CN=C3N)[C@H](O)[C@@H]1OP(=O)([O-])[O-].NC1=NC=NC2=C1N=CN2[C@@H]1O[C@H](COP(=O)([O-])[O-])[C@@H](O)[C@H]1O.O=P([O-])([O-])OP(=O)([O-])O
Status: approved, chemically balanced.
Gene Ontology function: GO:0004467 long-chain fatty acid-CoA ligase activity
Cross-references: Reactome R-HSA-201035.3; KEGG R01280
Specific form of: a long-chain fatty acid + ATP + CoA = a long-chain fatty acyl-CoA + AMP + diphosphate (RHEA:15421)

Enzymes curated in Swiss-Prot (56 proteins, 14 organisms):
- Arabidopsis thaliana (Mouse-ear cress): 4CLL5, Peroxisomal OPC-8:0-CoA ligase 1 (Q84P21; physiological direction left-to-right; experimental; PMID:18267944); 4CLL9, 4-coumarate--CoA ligase-like 9 (Q84P23; physiological direction left-to-right; experimental; PMID:18267944); LACS7, Long chain acyl-CoA synthetase 7, peroxisomal (Q8LKS5; physiological direction left-to-right; experimental; PMID:12366803); LACS6, Long chain acyl-CoA synthetase 6, peroxisomal (Q8LPS1; physiological direction left-to-right; experimental; PMID:12366803); 4CLL7, 4-coumarate--CoA ligase-like 7 (Q9M0X9; physiological direction left-to-right; experimental; PMID:18267944)
- Escherichia coli (strain K12): fadD, Long-chain-fatty-acid--CoA ligase (P69451; physiological direction left-to-right; experimental; PMID:15213221)
- Homo sapiens (Human): SLC27A2, Long-chain fatty acid transport protein 2 (O14975; physiological direction left-to-right; experimental; PMID:10198260, PMID:10749848, PMID:11980911, PMID:20530735); ACSL4, Long-chain-fatty-acid--CoA ligase 4 (O60488; physiological direction left-to-right; experimental; PMID:21242590, PMID:24269233); ACSL3, Fatty acid CoA ligase Acsl3 (O95573; physiological direction left-to-right; by similarity); ACSL1, Long-chain-fatty-acid--CoA ligase 1 (P33121; physiological direction left-to-right; experimental; PMID:21242590, PMID:24269233); ACSM1, Acyl-coenzyme A synthetase ACSM1, mitochondrial (Q08AH1; physiological direction left-to-right; by similarity); ACSBG2, Long-chain-fatty-acid--CoA ligase ACSBG2 (Q5FVE4; physiological direction left-to-right; experimental; PMID:16762313); SLC27A3, Long-chain fatty acid transport protein 3 (Q5K4L6; physiological direction left-to-right; experimental; PMID:23936004); SLC27A4, Long-chain fatty acid transport protein 4 (Q6P1M0; physiological direction left-to-right; experimental; PMID:24269233); ACSBG1, Long-chain-fatty-acid--CoA ligase ACSBG1 (Q96GR2; physiological direction left-to-right; experimental; PMID:10954726, PMID:12975357, PMID:24269233); ACSL6, Long-chain-fatty-acid--CoA ligase 6 (Q9UKU0; physiological direction left-to-right; experimental; PMID:10548543, PMID:24269233); ACSL5, Long-chain-fatty-acid--CoA ligase 5 (Q9ULC5; physiological direction left-to-right; experimental; PMID:15285911, PMID:17681178, PMID:24269233)
- Mus musculus (Mouse): Slc27a2, Long-chain fatty acid transport protein 2 (O35488; physiological direction left-to-right; curator inference; PMID:20530735); Slc27a3, Long-chain fatty acid transport protein 3 (O88561; physiological direction left-to-right; experimental; PMID:15469937); Acsl1, Long-chain-fatty-acid--CoA ligase 1 (P41216; physiological direction left-to-right; curator inference; PMID:21245374); Acsbg2, Long-chain-fatty-acid--CoA ligase ACSBG2 (Q2XU92; physiological direction left-to-right; by similarity); Acsl5, Long-chain-fatty-acid--CoA ligase 5 (Q8JZR0; physiological direction left-to-right; by similarity); Acsm1, Acyl-coenzyme A synthetase ACSM1, mitochondrial (Q91VA0; physiological direction left-to-right; experimental; PMID:12709059); Slc27a4, Long-chain fatty acid transport protein 4 (Q91VE0; physiological direction left-to-right; by similarity); Acsl6, Long-chain-fatty-acid--CoA ligase 6 (Q91WC3; physiological direction left-to-right; by similarity); Acsbg1, Long-chain-fatty-acid--CoA ligase ACSBG1 (Q99PU5; physiological direction left-to-right; experimental; PMID:11112418, PMID:14516277); Acsl3, Fatty acid CoA ligase Acsl3 (Q9CZW4; physiological direction left-to-right; by similarity); Acsl4, Long-chain-fatty-acid--CoA ligase 4 (Q9QUJ7; physiological direction left-to-right; by similarity)
- Mycobacterium tuberculosis (strain ATCC 25618 / H37Rv): fadD6, Medium/long-chain-fatty-acid--CoA ligase FadD6 (O05307; physiological direction left-to-right; experimental; PMID:15984864, PMID:19182784, PMID:25490545); fadD8, Medium/long-chain-fatty-acid--CoA ligase FadD8 (O06417; physiological direction left-to-right; experimental; PMID:19182784); fadD15, Long-chain-fatty-acid--CoA ligase FadD15 (O53521; physiological direction left-to-right; experimental; PMID:19182784); fadD17, Medium/long-chain-fatty-acid--CoA ligase FadD17 (O53551; physiological direction left-to-right; experimental; PMID:19182784); fadD13, Long-chain-fatty-acid--CoA ligase FadD13 (P9WQ37; physiological direction left-to-right; experimental; PMID:19182784, PMID:20027301); fadD19, Medium/long-chain-fatty-acid--CoA/3-oxocholest-4-en-26-oate--CoA ligase (P9WQ51; physiological direction left-to-right; experimental; PMID:15984864, PMID:19182784)
- Rattus norvegicus (Rat): Acsbg2, Long-chain-fatty-acid--CoA ligase ACSBG2 (A1L1K7; physiological direction left-to-right; by similarity); Acsl4, Long-chain-fatty-acid--CoA ligase 4 (O35547; physiological direction left-to-right; experimental; PMID:28209804, PMID:9096315); Acsl5, Long-chain-fatty-acid--CoA ligase 5 (O88813; physiological direction left-to-right; experimental; PMID:9722683); Acsl1, Long-chain-fatty-acid--CoA ligase 1 (P18163; physiological direction left-to-right; experimental; PMID:10749848, PMID:8978480); Acsl6, Long-chain-fatty-acid--CoA ligase 6 (P33124; physiological direction left-to-right; experimental; PMID:8973631); Slc27a2, Long-chain fatty acid transport protein 2 (P97524; physiological direction left-to-right; experimental; PMID:8939997); Acsl3, Fatty acid CoA ligase Acsl3 (Q63151; physiological direction left-to-right; experimental; PMID:15683247, PMID:8663269, PMID:9276691); Acsbg1, Long-chain-fatty-acid--CoA ligase ACSBG1 (Q924N5; physiological direction left-to-right; experimental; PMID:11381125)
- Saccharomyces cerevisiae (strain ATCC 204508 / S288c) (Baker's yeast): FAA1, Long-chain-fatty-acid--CoA ligase 1 (P30624; physiological direction left-to-right; experimental; PMID:22633490, PMID:24269233, PMID:8206942); FAA3, Long-chain-fatty-acid--CoA ligase 3 (P39002; physiological direction left-to-right; experimental; PMID:8206942); FAA2, Long-chain-fatty-acid--CoA ligase 2 (P39518; physiological direction left-to-right; experimental; PMID:8206942); FAA4, Long-chain-fatty-acid--CoA ligase 4 (P47912; physiological direction left-to-right; experimental; PMID:22633490, PMID:24269233)
- Thermus thermophilus (strain ATCC 27634 / DSM 579 / HB8): TTHA0604, Long-chain-fatty-acid--CoA ligase (Q5SKN9; physiological direction left-to-right; experimental; PMID:15145952)
- Bos taurus (Bovine): ACSBG1, Long-chain-fatty-acid--CoA ligase ACSBG1 (Q2KHW5; physiological direction left-to-right; by similarity); ACSM1, Acyl-coenzyme A synthetase ACSM1, mitochondrial (Q9BEA2; physiological direction left-to-right; by similarity)
- Cavia porcellus (Guinea pig): ACSL1, Long-chain-fatty-acid--CoA ligase 1 (Q9JID6; physiological direction left-to-right; by similarity)
- Gallus gallus (Chicken): ACSBG2, Long-chain-fatty-acid--CoA ligase ACSBG2 (Q5ZKR7; physiological direction left-to-right; by similarity)
- Macaca fascicularis (Crab-eating macaque) (Cynomolgus monkey): SLC27A4, Long-chain fatty acid transport protein 4 (Q4R3Y4; physiological direction left-to-right; by similarity); ACSBG1, Long-chain-fatty-acid--CoA ligase ACSBG1 (Q4R4P9; physiological direction left-to-right; by similarity)
- Pongo abelii (Sumatran orangutan) (Pongo pygmaeus abelii): ACSL3, Fatty acid CoA ligase Acsl3 (Q5R668; physiological direction left-to-right; by similarity); SLC27A4, Long-chain fatty acid transport protein 4 (Q5RDY4; physiological direction left-to-right; by similarity)
- Xenopus laevis (African clawed frog): acsbg2, Long-chain-fatty-acid--CoA ligase ACSBG2 (Q7ZYC4; physiological direction left-to-right; by similarity)

Literature: PMID:15213221, PMID:12366803, PMID:10198260, PMID:9722683, PMID:11772874, PMID:8978480, PMID:10749848, PMID:21242590, PMID:11980911, PMID:16762313, PMID:25490545, PMID:20027301, PMID:10548543, PMID:18267944, PMID:19182784, PMID:15469937, PMID:8206942, PMID:23936004, PMID:12709059
